Target: TOPBP1
Organism: Homo sapiens
Identifier: Q92547
Protein name: DNA topoisomerase 2-binding protein 1

Regulation collected from pathway and interaction resources:
1. RAD9A (Cell cycle checkpoint control protein RAD9A) activates TOPBP1 [BioGRID, DIP, HINT, HPRD, Lit-BM-17, SIGNOR, SPIKE, Wang; PMID 12941802, 17575048, 20724438, 22925454, 11395493, 17006541, 20545769, 26088138, 30295604, 18594563]
2. E2F1 (Transcription factor E2F1) activates TOPBP1 [ACSN, BioGRID, DIP, DOMINO, HINT, HPRD, IntAct, Lit-BM-17, SPIKE, Wang; PMID 15195143, 20413589, 12697828, 14576432, 14576433, 17006541, 24081328]
3. ATM (Serine-protein kinase ATM) activates TOPBP1 [HPRD, HPRD-phos, PhosphoPoint, PhosphoSite, SPIKE, Wang, iPTMnet, phosphoELM; PMID 11756551, 18077418, 17446169, 17525332, 19279141]
4. PHF8 (Histone lysine demethylase PHF8) activates TOPBP1 [HINT, SIGNOR; PMID 33010150, 33952527, 33961781, 33511404]
5. AKT1 (RAC-alpha serine/threonine-protein kinase) activates TOPBP1 [HPRD, PhosphoSite, SPIKE, iPTMnet; PMID 17006541, 17913746, 24081328]
6. BRIP1 (Fanconi anemia group J protein) activates TOPBP1 [HINT, SPIKE; PMID 20159562, 21127055, 30295604]
7. PML (Protein PML) activates TOPBP1 [HPRD, SPIKE, Wang; PMID 12773567, 12919958]
8. ATR (Serine/threonine-protein kinase ATR) activates TOPBP1 [SPIKE, Wang; PMID 18077418]
9. ATRIP (ATR-interacting protein) activates TOPBP1 [SPIKE, Wang; PMID 18769153]
10. BMPR2 (Bone morphogenetic protein receptor type-2) acts on TOPBP1 [HPRD, PhosphoPoint; PMID 15188402]
11. EGR1 (Early growth response protein 1) activates TOPBP1 [SPIKE; PMID 16831524]
12. FANCM (Fanconi anemia group M protein) activates TOPBP1 [SIGNOR; PMID 20372056]
13. HUS1+RAD1+RAD9A complex activates TOPBP1 [SPIKE; PMID 17636252]
14. MUTYH (Adenine DNA glycosylase) activates TOPBP1 [SIGNOR; PMID 21615992]
15. PARP1 (Poly [ADP-ribose] polymerase 1) acts on TOPBP1 [SPIKE; PMID 17340632]
16. RAD1 (Cell cycle checkpoint protein RAD1) activates TOPBP1 [SIGNOR, Wang; PMID 18594563]
17. UBR5 (E3 ubiquitin-protein ligase UBR5) inhibits TOPBP1 [HPRD, Lit-BM-17, SIGNOR; PMID 11714696]
18. Signalling regulators without a cited paper, each acts on TOPBP1: CDK2 [HPRD, PhosphoSite, iPTMnet, phosphoELM]
19. Signalling regulators without a cited paper, each inhibits TOPBP1: YWHAZ [Wang]
20. E2F4 (Transcription factor E2F4) represses transcription of TOPBP1 [DoRothEA-A, HTRIdb, PAZAR, ReMap, TRRUST, DoRothEA confidence A; PMID 15195143, 17531812]
21. AR (Androgen receptor) regulates transcription of TOPBP1 [HTRIdb; PMID 20610535]
22. EGR1 (Early growth response protein 1) induces transcription of TOPBP1 [ExTRI, NTNU.Curated; PMID 16831524]
23. Phosphorylation at Ser492 by ATM [HPRD, PhosphoSite, phosphoELM; PMID 11756551, 18077418]
24. Phosphorylation at Ser554 by ATM [HPRD, PhosphoSite; PMID 11756551]
25. Phosphorylation at Thr848 by CDK2 [HPRD, PhosphoSite, phosphoELM]
26. Phosphorylation at Ser853 by ATM [HPRD, PhosphoSite; PMID 11756551]
27. Phosphorylation at Thr1062 by ATM [HPRD, PhosphoSite, phosphoELM; PMID 11756551]
28. Phosphorylation at Ser1138 by ATM [HPRD, PhosphoSite, phosphoELM; PMID 11756551]
29. Phosphorylation at Ser1159 by AKT1 [PhosphoSite]
30. Binding partners, no direction known: BACH1 [SPIKE; PMID 18369654]; CLSTN1 [HPRD, SPIKE; PMID 12421765, 17145710]; MDC1 [BioGRID, HINT; PMID 23891287, 21482717]; POLE [DIP, HPRD; PMID 11395493]; TBC1D4 [HPRD, SPIKE; PMID 12421765, 17145710]; TICRR [HINT, Lit-BM-17; PMID 21700459, 23696651, 30295604]; TOPBP1 [DOMINO, HINT, HPRD; PMID 17006541, 12773567, 20724438, 23891287, 24081328, 31135337]; TP53BP1 [HINT, SPIKE; PMID 31135337, 15897014]; ZBTB17 [HINT, HPRD, Lit-BM-17; PMID 12408820, 18923429, 17006541]

Intercellular roles and location: intracellular